Curated chemical-gene interactions, Comparative Toxicogenomics Database
Organism: Rattus norvegicus

The compound results in increased phosphorylation of protein:
- Egfr (PMID 14676212)

The compound results in increased expression of mRNA:
- Nppa (PMID 14676212)

Interactions in context:
- the compound affects the folding of [Tetrachlorodibenzodioxin binds to AHR protein] (PMID 1848756)
- the compound promotes the reaction [Protons results in increased secretion of CALCA protein] (PMID 12044622)
- the compound inhibits the reaction [GNAQ protein promotes the reaction [Phenylephrine results in increased expression of NPPA protein]] (PMID 14676212)
- RTKI cpd inhibits the reaction [the compound results in increased phosphorylation of and results in increased activity of MAPK1 protein] (PMID 14676212)
- RTKI cpd inhibits the reaction [the compound results in increased phosphorylation of and results in increased activity of MAPK3 protein] (PMID 14676212)
- the compound inhibits the reaction [MYL2 protein promotes the reaction [Phenylephrine results in increased expression of NPPA protein]] (PMID 14676212)
- the compound inhibits the reaction [MYOCD protein results in increased expression of MYL2 protein] (PMID 14676212)
- the compound inhibits the reaction [MYOCD protein results in increased expression of NPPA protein] (PMID 14676212)
- the compound inhibits the reaction [Phenylephrine results in increased expression of NPPA mRNA] (PMID 14676212)
- the compound binds to and results in increased activity of P2RY2 protein (PMID 15654852)
- the compound binds to and results in increased activity of P2RY4 protein (PMID 15654852)

Effects on cell and tissue processes:
- [Carticaine affects pyrimidine nucleotide metabolic process] which results in decreased abundance of the compound, in Schwann Cells, Cell Line, Transformed (PMID 39580065)
- [Lidocaine affects pyrimidine nucleotide metabolic process] which results in decreased abundance of the compound, in Schwann Cells, Cell Line, Transformed (PMID 39580065)
- Cholecalciferol deficiency promotes the reaction [the compound results in increased vasoconstriction], in Anterior Cerebral Artery (PMID 29408903)
- KNG1 protein inhibits the reaction [the compound results in increased vasoconstriction], in Anterior Cerebral Artery (PMID 29408903)
- the compound results in increased vasoconstriction, in Kidney, Arterioles (PMID 11788438)
- the compound results in increased vasoconstriction, in Anterior Cerebral Artery (PMID 29408903)

Compound: Uridine Triphosphate (MeSH D014544)
